Type: protein
Organism: Homo sapiens

Curated causal relations that act on it:
- SMURF1 (E3 ubiquitin-protein ligase SMURF1) acts, with unknown effect, on [this protein] by ubiquitination.
  Evidence (PMID 20804422; in vitro): Recombinant proteins were used to profile substrate ubiquitination by the Smurf1 ubiquitin ligase on a global scale using protein microarrays. T Proteins ubiquitinated on the protein microarray were confirmed as potential substrates of the Smurf1 activity using an off chip in vitro ubiquitination assay.

Regulated entity: TOM1
Identifier: O60784
Protein name: Target of Myb1 membrane trafficking protein